Organism: Homo sapiens
Source: PhosphoSitePlus regulatory sites

Modified sites with a known effect (5):
- K54 acetylation: RAALAVLkSGNPRGL | domain Cyclin_N2 | function: protein degradation; molecular association, regulation | process: cell cycle regulation | protein binding: CDK2 (disrupted) | PMID 19483727; 23760262
- K68 acetylation: LAQQQRPkTRRVAPL | domain Cyclin_N2 | function: protein degradation; molecular association, regulation | process: cell cycle regulation | protein binding: CDK2 (disrupted) | PMID 19483727; 23760262
- K91 ubiquitylation: HVTVPPWkANSKQPA | function: protein degradation | process: cell cycle regulation | PMID 31413110
- K95 acetylation: PPWKANSkQPAFTIH | domain Cyclin_N2 | function: protein degradation; molecular association, regulation | process: cell cycle regulation | protein binding: CDK2 (disrupted) | PMID 19483727; 23760262
- K112 acetylation: EAEKEAQkKPAESQK | domain Cyclin_N2 | function: protein degradation; molecular association, regulation | process: cell cycle regulation | protein binding: CDK2 (disrupted) | PMID 19483727; 23760262

Protein: CCNA2 (cyclin A2)
Protein type: Cell cycle regulation; Nuclear receptor co-regulator
UniProt: P20248
